Glycyl amino acid
KEGG compound C02546

Properties:
* Formula: C4H7N2O3R

Cross-references:
* PubChem: 5551
* ChEBI: 5500
